Automatic matches of the figure's words to Homo sapiens gene names (unchecked): CSRP3, HM13

Caption: Overview of the engineered biosynthetic pathway to mannitol in the cyanobacterium Synechocystis sp. PCC6803. Solid arrows without wings represent native steps in cell; dashed arrows represent introduced pathway of mannitol synthesis; engineered enzymes are shown in blue; red circles with diagonal red line indicate deleted proteins; red cross-lines indicate metabolites that cannot be synthesized. White double circles represent protection against osmotic pressure by compatible solutes or mannitol in the cells. Grey ovals represent salt stress. 3PG, 3-phosphoglycerate; F6P, fructose-6-phosphate; G3P, glyceraldehyde-3-phosphate; M1P, mannitol-1-phosphate; M1p, Mannitol-1-phosphatase (M1Pase; encoded by m1p from E.tenella); MtlD, Mannitol-1-phosphate dehydrogenase (M1PDH; encoded by mtlD from E. coli); GgpS, Glucosyl-glycerol phosphate synthase; GG-P, glucosyl-glycerol-phosphate; GgpP, Glucosylglycerol phosphate phosphatase; GG, glucosyl-glycerol; Sps, Sucrose phosphate synthase; S6P, sucrose-6-phosphate; Spp, Sucrose phosphate phosphatase; RuBP, ribulose-1,5-bisphosphate
Paper: Using osmotic stress to stabilize mannitol production in Synechocystis sp. PCC6803. Wenyang Wu, et al. Biotechnol Biofuels. 2020;13:117. PMC7331161, F1
Pathway figure: Engineered biosynthetic pathway to mannitol in the cyanobacterium Synechocystis sp
